Siponimod (USAN/INN)
KEGG drug D11460

[Properties]
  Formula: C29H35F3N2O3
  Exact mass: 516.2600
  Mol weight: 516.59

[Efficacy]
  Immunomodulator, Sphingosine 1-phosphate receptor agonist

[Targets]
  S1PR1
  S1PR5

[Pathways of the targets]
  Sphingolipid signaling pathway (hsa04071)
  Neuroactive ligand-receptor interaction (hsa04080)

[Metabolism]
  Enzyme: CYP2C9; CYP3A4

[Class]
  Metabolizing enzyme substrate
  DG01642  CYP2C9 substrate
  DG01633  CYP3A/CYP3A4 substrate
  DG02913  CYP3A4 substrate

[Classification]
  Anatomical Therapeutic Chemical (ATC) classification > L ANTINEOPLASTIC AND IMMUNOMODULATING AGENTS > L04 IMMUNOSUPPRESSANTS > L04A IMMUNOSUPPRESSANTS > L04AE Sphingosine-1-phosphate (S1P) receptor modulators > L04AE03 Siponimod
  Drug groups > Metabolizing enzyme substrate > DG01642  CYP2C9 substrate > DG03018  Siponimod
  Drug groups > Metabolizing enzyme substrate > DG01633  CYP3A/CYP3A4 substrate > DG02913  CYP3A4 substrate > DG03018  Siponimod
  Target-based classification of drugs > G Protein-coupled receptors > Rhodopsin family > Sphingolipid > S1PR1
  Target-based classification of drugs > G Protein-coupled receptors > Rhodopsin family > Sphingolipid > S1PR5
  Drug metabolizing enzymes and transporters [br08309.html] > Drug metabolizing enzymes

[Comment]
  Treatment of secondary progressive multiple sclerosis
  ATC code: L04AE03
  Chemical structure group: DG03018
  Product (DG03018): D11072<JP/US>

[Cross-references]
  CAS: 1230487-00-9
  PubChem: 384585437
  PDB-CCD: J8C[PDBj]
